Reaction: 4-Hydroxylamino-2,6-dinitrotoluene + 2 NADPH + 2 H+ <=> 2,4-Dihydroxylamino-6-nitrotoluene + 2 NADP+ + H2O
KEGG reaction R08015

## Equation
4-Hydroxylamino-2,6-dinitrotoluene + 2 NADPH + 2 H+ <=> 2,4-Dihydroxylamino-6-nitrotoluene + 2 NADP+ + H2O

## Compounds
  H2O (C00001, H2O)
  NADPH (C00005, C21H30N7O17P3)
  NADP+ (C00006, C21H29N7O17P3)
  H+ (C00080, H)
  4-Hydroxylamino-2,6-dinitrotoluene (C16392, C7H7N3O5)
  2,4-Dihydroxylamino-6-nitrotoluene (C16402, C7H9N3O4)

## Substrate-product pairs
  NADPH / NADP+ (RC00001)
  4-Hydroxylamino-2,6-dinitrotoluene / 2,4-Dihydroxylamino-6-nitrotoluene (RC00250)

## Pathways
  Nitrotoluene degradation (map00633)
  Microbial metabolism in diverse environments (map01120)

## Enzymes
  (EC 1.7.1.-)

## Comment
  nitrobenzene nitroreductase
